Drosophila NTE/SWS: Homology to PNPLA6 and PNPLA7 and its impact on neurodegeneration, lipid metabolism, and cellular stress
The balancing act between lipid droplets and lysosomes for membrane functionality in age-related neurodegeneration and inflammation. Mariana I. Tsap, et al. Prog Lipid Res. 2025 Jul;99(NA). PMC13224342, F3

Drosophila NTE/SWS: Homology to PNPLA6 and PNPLA7 and its impact on neurodegeneration, lipid metabolism, and cellular stress. The schematic illustrates the localization of PNPLA6/NTE and PNPLA7/NRE homolog (NTE/SWS) and its involvement in various cellular processes, including lipid droplet biogenesis, endosomal-lysosomal function, inflammatory response, ER stress, ferroptosis, and oxidative stress.PNPLA6/NTE localizes to the ER where it catalyzes the hydrolysis of PC into LPC or GPC, generating FFA. This process plays a role in maintaining lipid homeostasis, supporting cellular membrane integrity, modulating inflammatory responses, regulating ER homeostasis, controlling ROS levels, and ensuring proper mitochondrial function. PNPLA7/NRE localization to the ER and LDs, suggests its role in the LDs formation and function. Proper levels of NTE/SWS are essential for maintaining the structural integrity and functional stability of the BBB.Loss of NTE/SWS results in elevated levels of PC, LPC, LPA and FFAs. PC is a major structural phospholipid in cellular membranes, and its accumulation may disrupt membrane architecture and lipid raft organization. LPC, as well as LPA, is known to mediate pro-inflammatory responses in various disease states, contributes to heightened inflammation when present at elevated levels. FFAs, in addition to their role in membrane composition, are key mediators in several signaling pathways. Their excess can activate the mTOR pathway, induce ER stress, promote apoptosis and ferroptosis, and contribute to insulin resistance. The accumulation of PC, LPC, and FFAs might lead to increased LD formation. Impaired LD biogenesis results in uncontrolled lipolysis of existing LDs, triggering ER stress and activating the UPR. This cascade is further marked by increased ROS, neuronal mitochondrial dysfunction, accumulation of Rab7-positive vesicles, and the formation of enlarged, dysfunctional lysosomes. Importantly, treatment with NSAIDs, rapamycin, or liproxstatin-1 in NTE/SWS-deficient flies has shown potential in restoring BBB integrity. Created in BioRender. Tsap, M. (2025) https://BioRender.com/j39h702

Candidate Homo sapiens genes, from OCR of the figure and alias matching: PC, PNPLA6, PNPLA7, LPA, MTOR
